Transcription factor: TFDP1 (transcription factor Dp-1)
Species: Homo sapiens
Database: OmniPath curated transcription factor targets

Targets, with the resources that list them (10):
- CCNE1 (cyclin E1): CollecTRI, DoRothEA, ExTRI, KEGG, ReMap, SIGNOR, TRRUST; PMID 10756032, 12029633, 14618416, 18687693, 24335704
- RRM1 (ribonucleotide reductase catalytic subunit M1): ARACNe-GTEx, CollecTRI, DoRothEA, SIGNOR, TRRUST; PMID 14618416
- PCNA (proliferating cell nuclear antigen): ARACNe-GTEx, CollecTRI, DoRothEA, ExTRI, SIGNOR, TRRUST; PMID 14618416, 7734951
- CDK1 (cyclin dependent kinase 1): ARACNe-GTEx, CollecTRI, DoRothEA, SIGNOR, TRRUST; PMID 14618416
- MYBL2 (MYB proto-oncogene like 2): ARACNe-GTEx, CollecTRI, DoRothEA, ExTRI, ReMap, SIGNOR, TRRUST; PMID 14618416, 8806697
- TP53 (tumor protein p53): CollecTRI, DoRothEA, TRRUST; PMID 8557038
- DHFR (dihydrofolate reductase): ARACNe-GTEx, CollecTRI, DoRothEA, ExTRI, GEREDB, JASPAR, NTNU.Curated, SIGNOR, TRRUST; PMID 11158299, 12788094, 14618416, 16135794, 18793430
- TYMS (thymidylate synthetase): ARACNe-GTEx, CollecTRI, DoRothEA, SIGNOR, TRRUST; PMID 14618416
- CAV1 (caveolin 1): CollecTRI, DoRothEA, RegNetwork, TRED, TRRUST; PMID 10684646
- NRIP1 (nuclear receptor interacting protein 1): CollecTRI, DoRothEA, ExTRI, TRRUST; PMID 22629304
